Cofactor biosynthesis in Methanocorpusculum labreanum (strain ATCC 43576 / DSM 4855 / Z)

Class: Cofactor biosynthesis

Member: Iron-guanylylpyridinol cofactor biosynthesis protein HcgF, gene hcgF (Mlab_1743), UniProt A2SU98, EC 2.3.1.-
  guanylylpyridinol-AMP + L-cysteinyl-[protein] => S-guanylylpyridinol-L-cysteinyl-[protein] + AMP + H(+) [RHEA:85899]
  Evidence for the pathway: by sequence model
